CTP biosynthesis via de novo pathway in Salmonella choleraesuis (strain SC-B67)

Class: Pyrimidine metabolism

Sub-pathway: UDP from UMP (UMPK route)
Step 1 of 1: Uridylate kinase, gene pyrH (SCH_0218), UniProt Q57T37, EC 2.7.4.22
  UMP + ATP = UDP + ADP [RHEA:24400]
  Regulation: Allosterically activated by GTP. Inhibited by UTP.
  Location: Cytoplasm
  Evidence for the pathway: by sequence model

Sub-pathway: CTP from UDP
Step 2 of 2: CTP synthase, gene pyrG (SCH_2887), UniProt Q57KG9, EC 6.3.4.2
  UTP + L-glutamine + ATP + H2O = CTP + L-glutamate + ADP + phosphate + 2 H(+) [RHEA:26426]
  L-glutamine + H2O = L-glutamate + NH4(+) [RHEA:15889]
  UTP + NH4(+) + ATP = CTP + ADP + phosphate + 2 H(+) [RHEA:16597]
  Regulation: Allosterically activated by GTP, when glutamine is the substrate; GTP has no effect on the reaction when ammonia is the substrate. The allosteric effector GTP functions by stabilizing the protein conformation that binds the tetrahedral intermediate(s) formed during glutamine hydrolysis. Inhibited by the product CTP, via allosteric rather than competitive inhibition.
  Function: Catalyzes the ATP-dependent amination of UTP to CTP with either L-glutamine or ammonia as the source of nitrogen. Regulates intracellular CTP levels through interactions with the four ribonucleotide triphosphates.
  Evidence for the pathway: by sequence model
